Relations of Homo sapiens LDLR in Comparative Toxicogenomics Database, through Pathway Commons
Gene-to-gene relations here were derived automatically, often by joining two papers through a shared chemical. They need not mean that one gene acts on the other.

LDLR catalyses a step that follows the step catalysed by ABCA1 [PMID 16477808, 20372816]; ABCG1 [PMID 16477808, 20372816]; APOA1 [PMID 12531903, 16477808, 20056921]; CYP27A1 [PMID 12117727, 12531903, 16477808]; ESR1 [PMID 12107554, 20079722]; IGF1 [PMID 12107554, 18755261]; IL1B [PMID 12107554, 20621171]; IL6 [PMID 12107554, 20621171]; NPC1 [PMID 16174794, 16477808]; NR1H3 [PMID 12107554, 20079722]; NR1H4 [PMID 12107554, 20079722]; NR1I2 [PMID 12107554, 20079722]; NR1I3 [PMID 12107554, 20079722]; PPARG [PMID 12107554, 20079722]; TNF [PMID 12107554, 20621171]; VDR [PMID 12107554, 20079722].
LDLR catalyses a step that precedes the step catalysed by ABCA1 [PMID 12477733, 20372816]; ABCG1 [PMID 12477733, 20372816]; APOA1 [PMID 12477733, 12531903, 20056921]; CES1 [PMID 8049197, 11015575, 12477733, 12773168, 16477808]; CYP11A1 [PMID 10888668, 11226075, 12477733, 16054388, 16199348, 16477808 and 1 more]; CYP27A1 [PMID 8078928, 8443234, 8496670, 9215552, 9660774, 11408283 and 10 more]; CYP3A4 [PMID 12477733, 16477808]; CYP46A1 [PMID 12477733, 14640697, 16477808, 19286353]; CYP7A1 [PMID 1175606, 7925343, 11013305, 12477733, 12700418, 15696852 and 1 more]; FGFR4 [PMID 12477733, 15750181, 16477808]; GSTM2 [PMID 11841793, 12107554]; GSTM3 [PMID 8395980, 11841793, 12107554, 15247628]; GSTT1 [PMID 11841793, 12107554]; LCAT [PMID 4847537, 12477733, 16477808]; NPC1 [PMID 12477733, 16174794]; TMEM97 [PMID 12477733, 16477808, 18070364].
LDLR changes the state of CASP3 [PMID 12107554, 12477733, 16477808, 24193513, 28275691, 35385781]; CLEC4E [PMID 12477733, 16477808, 26296894]; NFKB1 [PMID 12107554, 12675310]; NR1I3 [PMID 12477733, 16051528, 16477808]; PARP1 [PMID 12107554, 24193513]; PPARA [PMID 11779144, 12477733, 16477808]; PTK2 [PMID 12107554, 12477733, 16477808, 18590702, 35385781]; RELA [PMID 12107554, 12675310]; RXRA [PMID 11779144, 12477733, 16477808]; SREBF1 [PMID 12477733, 16477808, 27324795]; SREBF2 [PMID 12477733, 16477808, 27324795]; VDR [PMID 12477733, 16051528, 16477808].
LDLR controls consumption of desmosterol [PMID 12477733].
LDLR controls expression of APOB [PMID 20413733].
LDLR controls production of 11-dehydro-thromboxane B2 [PMID 20530721]; cholesterol [PMID 12477733].
LDLR has its expression controlled by ESR1 [PMID 32739470]; FOXO3 [PMID 32913121]; IGF1 [PMID 31226463]; INSIG2; MIR148A [PMID 32234517]; MIR590 [PMID 33677747]; NAT10 [PMID 35877022]; NOG [PMID 27188386]; OSM [PMID 12524230]; SREBF1; SREBF2 [PMID 16946405, 32913121]; TNF [PMID 30547786]; TP53 [PMID 26512780]; UBE2I [PMID 33677747]; ZBTB17.
LDLR has its state changed by ACHE [PMID 6322751, 10395027, 23688862]; ANGPTL4 [PMID 6322751, 10395027, 28842503]; CYP1A1 [PMID 10395027, 32198085]; CYP1A2 [PMID 10395027, 12401345, 15155557, 17097115, 19135037, 21915887 and 7 more]; HMGCR [PMID 6322751, 10395027, 18332269]; LEPR [PMID 6322751, 10395027, 14625131]; PON1 [PMID 6322751, 10395027, 10952224]; PON2 [PMID 6322751, 9842991, 10395027, 14996478]; SLC22A6 [PMID 10395027, 12388633]; SLC22A9 [PMID 10395027, 12388633]; SLCO1B1 [PMID 10395027, 16046661, 23564645, 32259555]; SLCO1B3 [PMID 10395027, 16046661]; SLCO2B1 [PMID 10395027, 16046661].
LDLR is affected by (+)-isolariciresinol [PMID 35755389]; (-)-epigallocatechin 3-gallate [PMID 22079256]; (-)-trans-epsilon-viniferin [PMID 22153697]; 1,1,1-Trichloro-2-(o-chlorophenyl)-2-(p-chlorophenyl)ethane [PMID 18204070]; 17alpha-ethynylestradiol [PMID 10729376, 12475377, 17900441]; 17beta-estradiol [PMID 19167446, 32145629, 32387340]; 17beta-hydroxy-17-methylestra-4,9,11-trien-3-one [PMID 17440980]; 17beta-hydroxy-5alpha-androstan-3-one [PMID 29458080, 29581250]; 2,2',4,4'-Tetrabromodiphenyl ether [PMID 31173147]; 2-(2-amino-3-methoxyphenyl)chromen-4-one [PMID 22388943]; 2-bromohexadecanoic acid [PMID 23150725]; 2-methylcholine [PMID 21179406]; 22-Hydroxycholesterol [PMID 16142410]; 25-hydroxycholesterol [PMID 17052361, 19260826, 22153697, 27447558]; 27-Hydroxycholesterol [PMID 8820113]; 3,3',4,4',5-pentachlorobiphenyl [PMID 23196670, 35618242]; 3,3',5-triiodo-L-thyronine [PMID 9071962, 9712728]; 4-hydroxy-TEMPO [PMID 20530721]; 4-hydroxyphenyl retinamide [PMID 15958647, 28973697]; 8-Br-cAMP [PMID 22079614]; Archazolid B [PMID 25218289]; Arsenic [PMID 25304211]; BKM120 [PMID 36139627]; Copper [PMID 17205981, 30556269]; Enterolactone [PMID 19167446].
LDLR is affected by GW 3965 [PMID 27598782]; Ganoderic acid A [PMID 29852127]; L-ascorbic acid [PMID 32913121]; N(alpha)-methyl-L-tryptophan [PMID 31054353]; N-desethylamiodarone [PMID 9712728]; Nicotine [PMID 23416264]; Polystyrenes [PMID 25102311]; Resveratrol [PMID 22153697]; Rosiglitazone [PMID 23150725]; Silver [PMID 26014281]; Yessotoxin [PMID 30679557]; Zinc deficiency [PMID 18593933]; acetylsalicylic acid [PMID 10395027, 20530721]; acrolein [PMID 32699268]; actinomycin D [PMID 32913121]; aflatoxin B1 [PMID 20106945]; all-trans-retinoic acid [PMID 15894607, 20530235]; alpha-pinene [PMID 32699268]; amiodarone [PMID 8137927, 9071962, 9712728, 9751232]; anthra[1,9-cd]pyrazol-6(2H)-one [PMID 22388943]; atazanavir sulfate [PMID 33819548]; atorvastatin [PMID 10357840, 11728391, 12612140, 24502637]; avobenzone [PMID 31016361]; azaspiracid [PMID 28939011]; azoxystrobin [PMID 33512557].
LDLR is affected by bathocuproine disulfonic acid [PMID 24170205]; benzo[a]pyrene [PMID 20064835, 32234424]; benzo[a]pyrene diol epoxide I [PMID 19150397]; bicalutamide [PMID 17440980]; bisphenol A [PMID 21786754, 23704952, 25047013, 25181051, 25270620, 28483554 and 4 more]; butan-1-ol [PMID 29432896]; cadmium atom [PMID 12080015]; caffeine [PMID 35688186]; calcitriol [PMID 26485663]; carbamazepine [PMID 21123845]; celastrol [PMID 17010675]; chenodeoxycholic acid [PMID 33819548]; chlorpromazine [PMID 17052361]; chromium(6+) [PMID 30690063]; cisplatin [PMID 21858171, 27392435, 27594783]; clozapine [PMID 17052361, 20564506]; cobalt dichloride [PMID 19320972, 19376846]; copper(II) sulfate [PMID 12860252, 19549813]; cortisol [PMID 31075344]; coumestrol [PMID 19167446]; crocidolite asbestos [PMID 25351596]; curcumin [PMID 16713233, 16963807, 18704882]; cycloheximide [PMID 22388943]; cyclosporin A [PMID 10395027, 20106945, 25562108, 27989131, 32253466, 33819548 and 1 more]; deoxycholic acid [PMID 33819548].
LDLR is affected by desogestrel [PMID 17900441]; dexamethasone [PMID 25047013, 32234517]; dibenzo[a,l]pyrene [PMID 16269432]; dicrotophos [PMID 28302478]; dieldrin [PMID 23041725, 31068361]; dinophysistoxin 1 [PMID 28939011]; diuron [PMID 35967413]; dorsomorphin [PMID 27188386]; doxorubicin [PMID 29803840]; ethanol [PMID 29432896, 31075344, 31226463]; ethyl methanesulfonate [PMID 23649840]; ezetimibe [PMID 17980884]; fatty acid [PMID 32739470]; flufenamic acid [PMID 10395027]; fluvastatin [PMID 8593127, 10395027]; folic acid [PMID 21867686, 31328769]; formaldehyde [PMID 23649840]; gallic acid [PMID 12612140]; gedunin [PMID 17010675]; glycochenodeoxycholic acid [PMID 33819548]; glycocholic acid [PMID 33819548]; glycodeoxycholic acid [PMID 33819548]; haloperidol [PMID 17052361]; hexadecanoic acid [PMID 30547786]; hydrogen peroxide [PMID 12414654, 18032389, 26846883].
LDLR is affected by hydrolysable tannin [PMID 22153697]; ibuprofen [PMID 10395027]; indometacin [PMID 10395027]; isobutanol [PMID 29432896]; isoflavones [PMID 16365062]; isoquercitrin [PMID 18032389]; isotretinoin [PMID 20436886]; leflunomide [PMID 28988120]; levonorgestrel [PMID 17900441]; lipopolysaccharide [PMID 12057914, 33677747]; lovastatin [PMID 8593127, 11728391, 12524230]; lycopene [PMID 16886892]; menadione [PMID 12414654]; metformin [PMID 29499335]; methyl methanesulfonate [PMID 23649840]; methylarsonous acid [PMID 24625837]; methylmercury chloride [PMID 28001369]; mifepristone [PMID 31075344, 32234517]; naphthoquinone [PMID 23811387]; nefazodone [PMID 33819548]; nickel atom [PMID 23195993, 24768652]; nickel dichloride [PMID 17312168]; obeticholic acid [PMID 27939613]; okadaic acid [PMID 28939011]; olanzapine [PMID 17052361].
LDLR is affected by oleic acid [PMID 30547786]; ozone [PMID 32699268]; paracetamol [PMID 10395027, 21420995, 33819548]; paraquat [PMID 34681664]; perfluorononanoic acid [PMID 32588087]; perfluorooctane-1-sulfonic acid [PMID 32253466, 32588087]; perfluorooctanoic acid [PMID 26879310, 26942110, 32253466, 32822737]; phenobarbital [PMID 19159669, 23091169]; phenylmercury acetate [PMID 26272509, 27188386]; phenylpropanolamine [PMID 27756839]; phorbol 13-acetate 12-myristate [PMID 29499335, 31068361]; pirinixic acid [PMID 17126302, 23150725, 23811191]; piroxicam [PMID 21858171]; potassium chromate [PMID 22079256, 22714537]; potassium dichromate [PMID 23718831]; pravastatin [PMID 8593127]; progesterone [PMID 17170212, 18037150, 18070364]; pterostilbene [PMID 22153697]; puromycin [PMID 12524230, 22388943]; quercetin [PMID 21632981, 22388943]; raloxifene hydrochloride [PMID 16497877]; silicon dioxide [PMID 23806026, 25351596]; simvastatin [PMID 1627634, 8593127, 10357840, 11728391, 17130282, 17980884 and 4 more]; sodium arsenite [PMID 25524072, 28595984, 34032870]; sotorasib [PMID 36139627].
LDLR is affected by sulindac sulfide [PMID 16184548]; sunitinib [PMID 31533062]; tamoxifen [PMID 27358406, 35944649]; tert-butyl hydroperoxide [PMID 12414654]; thapsigargin [PMID 22378314, 29453283]; torkinib [PMID 30679557]; trametinib [PMID 36139627]; triclosan [PMID 34681664]; triphenyl phosphate [PMID 26049154, 28934090]; troglitazone [PMID 9703316, 25572481]; tunicamycin [PMID 22378314, 29453283]; urethane [PMID 28818685]; valproic acid [PMID 17963808, 19136453, 22045034, 23179753, 25979313, 27188386 and 2 more]; volatile organic compound [PMID 32699268]; vorinostat [PMID 27188386]; zearalenone [PMID 32119988]; zoledronic acid [PMID 20977926].